ModE2 - Desulfovibrionales
Desulfovibrionales, RegPrecise 3

Biological process: Molybdopterin biosynthesis; Molybdenum homeostasis
Effector: Molybdenum
Regulator family: ModE
Regulator type: Transcription factor
Regulation mode: repressor
Genomes: Desulfovibrio desulfuricans G20 (19 genes); Desulfovibrio vulgaris Hildenborough (10 genes); Desulfovibrio vulgaris str. Miyazaki F (10 genes); Desulfohalobium retbaense DSM 5692 (8 genes); Desulfomicrobium baculatum DSM 4028 (12 genes); Desulfovibrio salexigens DSM 2638 (17 genes); Desulfovibrio magneticus RS-1 (15 genes)
Most common sites: AATATGCCTGCACAGGCATATG, AATATGCTCAACAAGACATAAC, ATTGTGTTTTATTTAGCTGATT, TTTAGGTTAAAAATAACTTAAT, GTTCTGCTATTATTAACATATT, GTTGTGTTAATATTAACACATT

Regulated gene orthologs, most conserved first:
- wtpA (ABC-type tungstate/molybdate transport system, periplasmic component): 3 of 7 genomes (Dret_0525, Dbac_2354, Desal_2416)
- mop (aldehyde oxidase and xanthine dehydrogenase molybdopterin binding): 2 of 7 genomes (DVU1559, DMR_17150)
- wtpB (ABC-type tungstate/molybdate transport system, permease protein): 2 of 7 genomes (Dret_0526, Desal_2417)
- wtpC (ABC-type tungstate/molybdate transport system, ATP-binding component): 2 of 7 genomes (Dret_0527, Desal_2418)
- cysW (ABC-type tungstate transport system, permease protein): 1 of 7 genomes (Dde_0233)
- cysA (ABC-type tungstate transport system, ATP-binding protein): 1 of 7 genomes (Dde_0232)
- aor-4 (Tungsten-containing aldehyde ferredoxin oxidoreductase (EC 1.2.7.-)): 1 of 7 genomes (Dde_2460)
- , (formate dehydrogenase, beta subunit): 1 of 7 genomes (Dde_0718)
- fdnG (formate dehydrogenase alpha subunit): 1 of 7 genomes (Dde_3512)
- fdhD (Formate dehydrogenase chain D (EC 1.2.1.2)): 1 of 7 genomes (Dde_3516)
- fdoH (formate dehydrogenase, beta subunit): 1 of 7 genomes (Dde_0812)
- fdnG-1 (formate dehydrogenase, alpha subunit): 1 of 7 genomes (DVU0587)
- hybA (formate dehydrogenase, beta subunit): 1 of 7 genomes (DVU0588)
- fdnG-3 (formate dehydrogenase, alpha subunit): 1 of 7 genomes (DVU2812)
- phsA (molybdopterin oxidoreductase): 1 of 7 genomes (DvMF_0320)
- nifE (Nitrogenase FeMo-cofactor scaffold and assembly protein NifE): 1 of 7 genomes (DMR_17520)
- nifN (Nitrogenase FeMo-cofactor scaffold and assembly protein NifN): 1 of 7 genomes (DMR_17510)
- nifB (Nitrogenase FeMo-cofactor synthesis FeS core scaffold and assembly protein NifB): 1 of 7 genomes (DMR_17500)
- fdhB (formate dehydrogenase, beta subunit): 1 of 7 genomes (DMR_24440)
